ABPP processing, the adaptor proteins interacting with its intracellular domain and the pathway leading to ERK1/2 activation
Neurodegeneration in Alzheimer Disease: Role of Amyloid Precursor Protein and Presenilin 1 Intracellular Signaling. Mario Nizzari, et al. J Toxicol. 2012;2012:187297. PMC3306972, F1

Schematic representation of AβPP processing, the adaptor proteins interacting with its intracellular domain and the pathway leading to ERK1/2 activation. In the left panels is reported the transmembrane protein APP, before and after ITS sequential beta secretase (BACE) and gamma secretase cleavage, with its final products, AICD, APP ectodomain, and beta amyloid peptide (1–40/1–42). In the right part of the figure are indicated the protein interacting with APP intracellular domain, upon or independently from tyrosine phosphorylation. The adaptor proteins Shc and Grb2 through their phosphotyrosine-binding domain (PTB) and src homology domain (SH2) are able to directly bind tyrosine-phosphorylated APP, resulting in the recruitment of the components of the MAP kinase cascade (SoS, ras, Raf, MEK) leading to ERK1/2 activation. Grb2 may participate in this pathway either by direct binding to APP or being recruited by Shc. Alteration in ERK1/2 activity induced in this way may contribute to neurodegeneration in AD. Transduction pathway adaptors (X11, disabled, Fe65, JIP1, and Numb) that bind APP in the absence of tyrosine phosphorylation depicted are also shown.

Automatic matches of the figure's words to Homo sapiens gene names (unchecked): APP, GRB2, NUMB
